MNXR96512: reaction in the MetaNetX namespace

Reaction: CMP + 2,3-di-O-geranyl-sn-glycerol-1-phospho-3'-sn-glycerol phosphate = sn-glycerol 1-phosphate + CDP-2,3-digeranylgeranyl-sn-glycerol
Not balanced or not checked.

The same reaction in each source database:
- BiGG CDGGGPP3: CMP C9H12N3O8P + H+ + 2,3-di-O-geranyl-sn-glycerol-1-phospho-3'-sn-glycerol phosphate = Glycerol 1-phosphate + CDP-2,3-digeranylgeranyl-sn-glycerol
